MNXR204195: reaction in the MetaNetX namespace

Reaction: H(+) + O2 + NADPH + cyclosporin A metabolite M17 = NADP(+) + cyclosporin A metabolite M8 + H2O
Mass and charge balanced.
Compounds:
- H(+) (MNXM1; mnx:PROTON), H, charge 1, SMILES [H+]
- O2 (MNXM735438; chebi:15379), O2, charge 0, SMILES O=O
- NADPH (MNXM738702; chebi:57783), C21H26N7O17P3, charge -4, SMILES NC(=O)C1=CN([C@@H]2O[C@H](COP(=O)([O-])OP(=O)([O-])OC[C@H]3O[C@@H](N4C=NC5=C4N=CN=C5N)[C@H](OP(=O)([O-])[O-])[C@@H]3O)[C@@H](O)[C@H]2O)C=CC1
- cyclosporin A metabolite M17 (MNXM744613; chebi:140154), C62H111N11O13, charge 0, SMILES CC[C@@H]1NC(=O)[C@H]([C@H](O)[C@H](C)C/C=C/CO)N(C)C(=O)[C@H](C(C)C)N(C)C(=O)[C@H](CC(C)C)N(C)C(=O)[C@H](CC(C)C)N(C)C(=O)[C@@H](C)NC(=O)[C@H](C)NC(=O)[C@H](CC(C)C)N(C)C(=O)[C@H](C(C)C)NC(=O)[C@H](CC(C)C)N(C)C(=O)CN(C)C1=O
- NADP(+) (MNXM5; chebi:58349), C21H25N7O17P3, charge -3, SMILES NC(=O)C1=CC=C[N+]([C@@H]2O[C@H](COP(=O)([O-])OP(=O)([O-])OC[C@H]3O[C@@H](N4C=NC5=C4N=CN=C5N)[C@H](OP(=O)([O-])[O-])[C@@H]3O)[C@@H](O)[C@H]2O)=C1
- cyclosporin A metabolite M8 (MNXM746084; chebi:140158), C62H111N11O14, charge 0, SMILES CC[C@@H]1NC(=O)[C@H]([C@H](O)[C@H](C)C/C=C/CO)N(C)C(=O)[C@H](C(C)C)N(C)C(=O)[C@H](CC(C)C)N(C)C(=O)[C@H](CC(C)(C)O)N(C)C(=O)[C@@H](C)NC(=O)[C@H](C)NC(=O)[C@H](CC(C)C)N(C)C(=O)[C@H](C(C)C)NC(=O)[C@H](CC(C)C)N(C)C(=O)CN(C)C1=O
- H2O (WATER; mnx:WATER), H2O, charge 0, SMILES [H]O[H]

The same reaction in each source database:
- VMH AM19CSALThr: O2 + h + Nicotinamide adenine dinucleotide phosphate - reduced + AM1 (cyclosporine) => Water + Nicotinamide adenine dinucleotide phosphate + AM19 (cyclosporine)
